Regulon: FapR regulon
Species: Staphylococcus carnosus subsp. carnosus TM300
Database: RegPrecise 3
Biological process: Fatty acid biosynthesis
Effector: Malonyl-CoA; Malonyl-ACP
Regulator family: FapR
Regulator locus tag: Sca_0851
Regulog: FapR - Staphylococcaceae
Regulator type: Transcription factor
Regulation mode: repressor
Size: 7 genes in 3 operons
Method: comparative genomics reconstruction; positions are relative to the first gene's start codon

Regulated operons:
Operon perR
  Site: ATTTATAGTAAGTAATAAT at -48 (score 4.8)
  perR (Sca_1434): peroxide-responsive repressor PerR
Operon fapR-plsX-fabD-fabG
  Site: CTTAAGACTTGGTACTAAA at -36 (score 5.6)
  fapR (Sca_0851): transcriptional regulator of fatty acid biosynthesis
  plsX (Sca_0852): fatty acid/phospholipid synthesis protein PlsX
  fabD (Sca_0853): malonyl CoA-acyl carrier protein transacylase
  fabG (Sca_0854): 3-oxoacyl-(acyl-carrier protein) reductase
Operon fabH-fabF
  Site: ATTAATACCTGGTATTAAA at -44 (score 6.3)
  fabH (Sca_0584): putative 3-oxoacyl-[acyl-carrier-protein] synthase III
  fabF (Sca_0585): 3-oxoacyl-[acyl-carrier-protein] synthase II
